Alanine, aspartate and glutamate metabolism in Zymomonas mobilis
Subsystem of Zymomonas mobilis ZM4 (BioModels BIOMD0000001088), a genome-scale metabolic model of Zymomonas mobilis. It holds 20 reactions and 18 genes.
The model assigns no subsystems; reactions are grouped by the KEGG pathway of their KEGG reaction, so a group may be only a fragment of its pathway.

1. glutamine---fructose-6-phosphate transaminase (isomerizing) (R00768), EC 2.6.1.16
   L-Glutamine; L-2-Aminoglutaramic acid + D-Fructose 6-phosphate; D-Fructose 6-phosphoric acid; Neuberg ester → L-Glutamate; L-Glutamic acid; L-Glutaminic acid; Glutamate + D-Glucosamine 6-phosphate; D-Glucosamine phosphate  (cytoplasm)
   Genes: Q5NRH4

2. glutamine synthetase (R00253), EC 6.3.1.2
   ATP; Adenosine 5'-triphosphate + Ammonia; NH3 + L-Glutamate; L-Glutamic acid; L-Glutaminic acid; Glutamate → ADP; Adenosine 5'-diphosphate + Orthophosphate; Phosphate; Phosphoric acid; Orthophosphoric acid + L-Glutamine; L-2-Aminoglutaramic acid + H+;Hydron  (cytoplasm)
   Genes: Q5NQ88

3. glutamate synthase (NADPH/NADH) small AND large chain (R00114), EC 1.4.1.13, 1.4.1.14
   NADPH; TPNH; Reduced nicotinamide adenine dinucleotide phosphate + 2-Oxoglutarate; Oxoglutaric acid; 2-Ketoglutaric acid; alpha-Ketoglutaric acid + L-Glutamine; L-2-Aminoglutaramic acid + H+;Hydron → NADP+; NADP; Nicotinamide adenine dinucleotide phosphate; beta-Nicotinamide adenine dinucleotide phosphate; TPN; Triphosphopyridine nucleotide; beta-NADP+ + 2 L-Glutamate; L-Glutamic acid; L-Glutaminic acid; Glutamate  (cytoplasm)
   Genes: Q5NNH0 and Q5NNG9

4. succinate-semialdehyde dehydrogenase [NAD(P)+] or succinate-semialdehyde dehydrogenase (NADP+) (R00714), EC 1.2.1.16, 1.2.1.79
   H2O;Water + NADP+; NADP; Nicotinamide adenine dinucleotide phosphate; beta-Nicotinamide adenine dinucleotide phosphate; TPN; Triphosphopyridine nucleotide; beta-NADP+ + Succinate semialdehyde; Succinic semialdehyde; 4-Oxobutanoate → NADPH; TPNH; Reduced nicotinamide adenine dinucleotide phosphate + Succinate; Succinic acid; Butanedionic acid; Ethylenesuccinic acid + 2 H+;Hydron  (cytoplasm)
   Genes: Q5NLN2

5. glutamic dehydrogenase (R00248), EC 1.4.1.3
   NADPH; TPNH; Reduced nicotinamide adenine dinucleotide phosphate + Ammonia; NH3 + 2-Oxoglutarate; Oxoglutaric acid; 2-Ketoglutaric acid; alpha-Ketoglutaric acid + H+;Hydron ⇌ H2O;Water + NADP+; NADP; Nicotinamide adenine dinucleotide phosphate; beta-Nicotinamide adenine dinucleotide phosphate; TPN; Triphosphopyridine nucleotide; beta-NADP+ + L-Glutamate; L-Glutamic acid; L-Glutaminic acid; Glutamate  (cytoplasm)

6. succinate-semialdehyde dehydrogenase [NAD(P)+] (R00713), EC 1.2.1.16
   H2O;Water + NAD+; NAD; Nicotinamide adenine dinucleotide; DPN; Diphosphopyridine nucleotide; Nadide; beta-NAD+ + Succinate semialdehyde; Succinic semialdehyde; 4-Oxobutanoate → NADH; DPNH; Reduced nicotinamide adenine dinucleotide + Succinate; Succinic acid; Butanedionic acid; Ethylenesuccinic acid + 2 H+;Hydron  (cytoplasm)
   Genes: Q5NLN2

7. glutamate synthase (NADPH/NADH) small AND large chain (R00093), EC 1.4.1.13, 1.4.1.14
   NADH; DPNH; Reduced nicotinamide adenine dinucleotide + 2-Oxoglutarate; Oxoglutaric acid; 2-Ketoglutaric acid; alpha-Ketoglutaric acid + L-Glutamine; L-2-Aminoglutaramic acid + H+;Hydron → NAD+; NAD; Nicotinamide adenine dinucleotide; DPN; Diphosphopyridine nucleotide; Nadide; beta-NAD+ + 2 L-Glutamate; L-Glutamic acid; L-Glutaminic acid; Glutamate  (cytoplasm)
   Genes: Q5NNH0 and Q5NNG9

8. glutamic dehydrogenase (R00243), EC 1.4.1.3
   H2O;Water + NAD+; NAD; Nicotinamide adenine dinucleotide; DPN; Diphosphopyridine nucleotide; Nadide; beta-NAD+ + L-Glutamate; L-Glutamic acid; L-Glutaminic acid; Glutamate ⇌ NADH; DPNH; Reduced nicotinamide adenine dinucleotide + Ammonia; NH3 + 2-Oxoglutarate; Oxoglutaric acid; 2-Ketoglutaric acid; alpha-Ketoglutaric acid + H+;Hydron  (cytoplasm)

9. GMP synthase (glutamine-hydrolysing) (R00256), EC 6.3.5.2
   H2O;Water + L-Glutamine; L-2-Aminoglutaramic acid ⇌ Ammonia; NH3 + L-Glutamate; L-Glutamic acid; L-Glutaminic acid; Glutamate  (cytoplasm)
   Genes: Q5NN19 or H2VFQ2

10. asparagine synthetase (R00483), EC 6.3.1.1
   ATP; Adenosine 5'-triphosphate + Ammonia; NH3 + L-Aspartate; L-Aspartic acid; 2-Aminosuccinic acid; L-Asp → Diphosphate; Diphosphoric acid; Pyrophosphate; Pyrophosphoric acid; PPi + AMP; Adenosine 5'-monophosphate; Adenylic acid; Adenylate; 5'-AMP; 5'-Adenylic acid; 5'-Adenosine monophosphate; Adenosine 5'-phosphate + H+;Hydron + L-Asparagine; 2-Aminosuccinamic acid  (cytoplasm)

11. L-asparaginase (R00485), EC 3.5.1.1
   H2O;Water + L-Asparagine; 2-Aminosuccinamic acid → Ammonia; NH3 + L-Aspartate; L-Aspartic acid; 2-Aminosuccinic acid; L-Asp  (cytoplasm)
   Genes: Q5NLV3

12. adenylosuccinate synthase (R01135), EC 6.3.4.4
   GTP; Guanosine 5'-triphosphate + L-Aspartate; L-Aspartic acid; 2-Aminosuccinic acid; L-Asp + IMP; Inosinic acid; Inosine monophosphate; Inosine 5'-monophosphate; Inosine 5'-phosphate; 5'-Inosinate; 5'-Inosinic acid; 5'-Inosine monophosphate; 5'-IMP → Orthophosphate; Phosphate; Phosphoric acid; Orthophosphoric acid + GDP; Guanosine 5'-diphosphate; Guanosine diphosphate + 2 H+;Hydron + N6-(1,2-Dicarboxyethyl)-AMP; N6-(1,2-Dicarboxyethyl)AMP; Adenylosuccinate; Adenylosuccinic acid  (cytoplasm)
   Genes: Q5NLU9

13. adenylosuccinate lyase (R01083), EC 4.3.2.2
   N6-(1,2-Dicarboxyethyl)-AMP; N6-(1,2-Dicarboxyethyl)AMP; Adenylosuccinate; Adenylosuccinic acid → AMP; Adenosine 5'-monophosphate; Adenylic acid; Adenylate; 5'-AMP; 5'-Adenylic acid; 5'-Adenosine monophosphate; Adenosine 5'-phosphate + Fumarate; Fumaric acid; trans-Butenedioic acid  (cytoplasm)
   Genes: Q5NPS4

14. aspartate carbamoyltransferase catalytic subunit (R01397), EC 2.1.3.2
   L-Aspartate; L-Aspartic acid; 2-Aminosuccinic acid; L-Asp + Carbamoyl phosphate → Orthophosphate; Phosphate; Phosphoric acid; Orthophosphoric acid + H+;Hydron + N-Carbamoyl-L-aspartate  (cytoplasm)
   Genes: Q5NPE5

15. L-aspartate oxidase (R00357), EC 1.4.3.16
   H2O;Water + Oxygen; + L-Aspartate; L-Aspartic acid; 2-Aminosuccinic acid; L-Asp → Ammonia; NH3 + Hydrogen peroxide; H2O2; Oxydol + Oxaloacetate; Oxalacetic acid; Oxaloacetic acid; 2-Oxobutanedioic acid; 2-Oxosuccinic acid; keto-Oxaloacetate  (cytoplasm)
   Genes: Q5NR86

16. aspartate aminotransferase (R00355), EC 2.6.1.1
   2-Oxoglutarate; Oxoglutaric acid; 2-Ketoglutaric acid; alpha-Ketoglutaric acid + L-Aspartate; L-Aspartic acid; 2-Aminosuccinic acid; L-Asp ⇌ L-Glutamate; L-Glutamic acid; L-Glutaminic acid; Glutamate + Oxaloacetate; Oxalacetic acid; Oxaloacetic acid; 2-Oxobutanedioic acid; 2-Oxosuccinic acid; keto-Oxaloacetate  (cytoplasm)
   Genes: Q5NQN8

17. argininosuccinate synthase (R01954), EC 6.3.4.5
   ATP; Adenosine 5'-triphosphate + L-Aspartate; L-Aspartic acid; 2-Aminosuccinic acid; L-Asp + L-Citrulline; 2-Amino-5-ureidovaleric acid; Citrulline → Diphosphate; Diphosphoric acid; Pyrophosphate; Pyrophosphoric acid; PPi + AMP; Adenosine 5'-monophosphate; Adenylic acid; Adenylate; 5'-AMP; 5'-Adenylic acid; 5'-Adenosine monophosphate; Adenosine 5'-phosphate + H+;Hydron + N-(L-Arginino)succinate; 2-(Nomega-L-Arginino)succinate; L-Argininosuccinate; L-Argininosuccinic acid; L-Arginosuccinic acid  (cytoplasm)
   Genes: Q5NNQ0

18. argininosuccinate lyase (R01086), EC 4.3.2.1
   N-(L-Arginino)succinate; 2-(Nomega-L-Arginino)succinate; L-Argininosuccinate; L-Argininosuccinic acid; L-Arginosuccinic acid → L-Arginine; (S)-2-Amino-5-guanidinovaleric acid; L-Arg + Fumarate; Fumaric acid; trans-Butenedioic acid  (cytoplasm)
   Genes: Q9Z660

19. amidophosphoribosyltransferase (R01072), EC 2.4.2.14
   H2O;Water + L-Glutamine; L-2-Aminoglutaramic acid + 5-Phospho-alpha-D-ribose 1-diphosphate; 5-Phosphoribosyl diphosphate; 5-Phosphoribosyl 1-pyrophosphate; PRPP → Diphosphate; Diphosphoric acid; Pyrophosphate; Pyrophosphoric acid; PPi + L-Glutamate; L-Glutamic acid; L-Glutaminic acid; Glutamate + 5-Phosphoribosylamine; 5-Phospho-beta-D-ribosylamine; 5-Phospho-D-ribosylamine; 5-Phosphoribosyl-1-amine  (cytoplasm)
   Genes: Q5NM79

20. carbamoyl-phosphate synthase  large AND small subunit (R00575), EC 6.3.5.5
   H2O;Water + 2 ATP; Adenosine 5'-triphosphate + L-Glutamine; L-2-Aminoglutaramic acid + HCO3-; Bicarbonate; Hydrogen carbonate; Acid carbonate → 2 ADP; Adenosine 5'-diphosphate + Orthophosphate; Phosphate; Phosphoric acid; Orthophosphoric acid + L-Glutamate; L-Glutamic acid; L-Glutaminic acid; Glutamate + 2 H+;Hydron + Carbamoyl phosphate  (cytoplasm)
   Genes: ZMO1617 and O50235

Genes: Q5NRH4, Q5NLN2, Q5NNH0, Q5NNG9, Q5NQ88, Q5NM79, Q5NLU9, Q5NPS4, Q5NN19, H2VFQ2, Q5NPE5, ZMO1617, O50235, Q5NR86, Q5NQN8, Q5NNQ0, Q9Z660, Q5NLV3